A biochemical reaction

[Equation]
Betaine + L-Homocysteine <=> N,N-Dimethylglycine + L-Methionine

[Compounds]
* L-Methionine (C00073, C5H11NO2S)
* L-Homocysteine (C00155, C4H9NO2S)
* Betaine (C00719, C5H11NO2)
* N,N-Dimethylglycine (C01026, C4H9NO2)

[Substrate-product pairs]
* L-Methionine / L-Homocysteine (RC00035)
* Betaine / N,N-Dimethylglycine (RC00496)

[Pathways]
* Glycine, serine and threonine metabolism (map00260)
* Cysteine and methionine metabolism (map00270)
* One carbon pool by folate (map00670)
* Metabolic pathways (map01100)
* Biosynthesis of secondary metabolites (map01110)

[Modules]
* Betaine metabolism, animals, betaine => glycine (M00974)

Name of this reaction: trimethylaminoacetate:L-homosysteine S-methyltransferase
KEGG reaction R02821

[Enzymes]
* betaine---homocysteine S-methyltransferase (EC 2.1.1.5)

[Orthologs]
* betaine-homocysteine S-methyltransferase (BHMT, K00544): human BHMT

[Cross-references]
* RHEA: 22339
